Equation: an aliphatic nitrile + 2 H2O = a carboxylate + NH4(+)
Participants:
- an aliphatic nitrile [aliphatic nitrile]: CHEBI:80291; formula CNR, charge 0; SMILES *C#N
- 2 x H2O [water]: CHEBI:15377; formula H2O, charge 0; SMILES O
- a carboxylate [carboxylic acid anion]: CHEBI:29067; formula CO2R, charge -1; SMILES [1*]C(=O)[O-]
- NH4(+) [ammonium]: CHEBI:28938; formula H4N, charge 1; SMILES [NH4+]
Reaction SMILES (left to right): *C#N.[H]O[H].[H]O[H]>>[1*]C(=O)[O-].[H][N+]([H])([H])[H]
Status: approved, chemically balanced.
Specific form of: a nitrile + 2 H2O = a carboxylate + NH4(+) (RHEA:21724)

Enzymes curated in Swiss-Prot (4 proteins, 3 organisms):
- Bradyrhizobium diazoefficiens (strain JCM 10833 / BCRC 13528 / IAM 13628 / NBRC 14792 / USDA 110): blr3397 (Q89PT3; experimental; PMID:18061298)
- Paraburkholderia phymatum (strain DSM 17167 / CIP 108236 / LMG 21445 / STM815) (Burkholderia phymatum): Bphy_4561 (B2JQY2; experimental; PMID:34277586)
- Rhodococcus rhodochrous: (Q02068); nitA (Q03217)

Literature: PMID:11380987, PMID:18061298, PMID:1390687

Enzyme classification: EC 3.5.5.7, aliphatic nitrilase
Gene Ontology function: GO:0018762 aliphatic nitrilase activity
Cross-references: MetaCyc 3.5.5.7-RXN
Rhea entry RHEA:46188.
